Regulog: TrpR - Shewanellaceae
Species: Shewanellaceae
Database: RegPrecise 3
Biological process: Aromatic amino acid metabolism
Effector: Tryptophan
Regulator family: TrpR
Regulator type: Transcription factor
Regulation mode: repressor
Genomes: Shewanella sp MR-4 (3 genes); Shewanella sp MR-7 (3 genes); Shewanella sp ANA-3 (3 genes); Shewanella oneidensis MR-1 (3 genes); Shewanella piezotolerans WP3 (3 genes); Shewanella denitrificans OS217 (3 genes); Shewanella frigidimarina NCIMB 400 (3 genes); Shewanella putrefaciens CN-32 (3 genes); Shewanella loihica PV-4 (2 genes); Shewanella baltica OS155 (3 genes); Shewanella amazonensis SB2B (2 genes); Shewanella sp W3-18-1 (3 genes); Shewanella woodyi ATCC 51908 (3 genes); Shewanella pealeana ATCC 700345 (3 genes); Shewanella sediminis HAW-EB3 (3 genes); Shewanella halifaxensis HAW-EB4 (3 genes)
Most common sites: TGTAATGCTTAAACAATACT, TGTAATGGTGTAGCATTACA, TGTAATGGTGTAGCGTTACA, TGTAATGGTGTATCATTACA, TGTAATGGTGTAGCAGTACG, TGTAATGAAGAAGCGTAACA

Regulated gene orthologs, most conserved first:
- aroF (2-keto-3-deoxy-D-arabino-heptulosonate-7-phosphate synthase (EC 2.5.1.54)): 16 of 16 genomes (Shewmr4_2834, Shewmr7_2916, Shewana3_3013, SO1361, swp_3764, Sden_2750, Sfri_2916, Sputcn32_1172, Shew_1067, Sbal_1214, Sama_0893, Sputw3181_2992, Swoo_1258, Spea_1053, Ssed_1163, Shal_1101)
- tyrA (Chorismate mutase I (EC 5.4.99.5) / Cyclohexadienyl dehydrogenase (EC 1.3.1.12)(EC 1.3.1.43)): 16 of 16 genomes (Shewmr4_2833, Shewmr7_2915, Shewana3_3012, SO1362, swp_3763, Sden_2749, Sfri_2915, Sputcn32_1173, Shew_1068, Sbal_1215, Sama_0894, Sputw3181_2991, Swoo_1259, Spea_1054, Ssed_1164, Shal_1102)
- trpR (Trp operon repressor): 14 of 16 genomes (Shewmr4_1135, Shewmr7_1206, Shewana3_1136, SO3419, swp_3754, Sden_2743, Sfri_2909, Sputcn32_2737, Sbal_1224, Sputw3181_1275, Swoo_1267, Spea_1063, Ssed_1172, Shal_1111)
